Possible Homo sapiens genes, matched automatically to the figure's text: ACE, ACE2, PLG, TMPRSS2
Possible Mus musculus genes, matched automatically to the figure's text: Ace, Ace2, Plg, Tmprss2

Caption: The pathogenesis of COVID-19, showing the involvement of components of the fibrinolytic system in various steps. From the left, the renin-aldosterone-angiotensin-system (RAAS) pathway is shown. Plasmin and other proteases, trypsin and TMPRSS2 act on the SARS-CoV-2 spike protein to facilitate its binding to ACE2 on the surface of host cells. With the binding, the virus invades the host cells while ACE2 is internalized and unable to process the breakdown of angiotensin II, leading to its excess. The excess of angiotensin II leads to an increase in PAI-1 and decreased fibrinolysis, creating a hypercoagulable state, while the excess of angiotensin II binds to its receptor angiotensin II receptor 1a, causing lung injury and leading to pulmonary edema with the formation of a hyaline membrane with fibrin in the alveoli. This is broken down by plasmin with the formation of D-dimer. The diffuse alveolar damage with damaged type II alveolar cells leads to decreased surfactant, which results in induction of the p53 pathway and increased in PAI-1. Of note (on the left), platelets are activated by angiotensin 1–9 and by other pathways. They then release PAI-1 into the circulation. There is also an acute inflammatory response with multi-organ injury. Inflammatory cytokines activate factor XII leading to bradykinin formation and a subsequent increase in tPA.
Paper: The Central Role of Fibrinolytic Response in COVID-19—A Hematologist’s Perspective. Hau C. Kwaan, et al. Int J Mol Sci. 2021 Feb;22(3):1283. PMC7919196, F2
Pathway figure: Pathogenesis of COVID-19, showing the involvement of components of the fibrinolytic system in various steps
